Organism: Homo sapiens
Source: Exocarta, tissue

Members (114):
1. 2, A2M, ABCA7, ACE, ADM, AGT, ALB, ALPP, ANGPT2, APOA2, APOB, APOD, APOE, APOL1, C1QB, C1R, C3, C4A, C4B, C4BPA, C4BPB, CAV1, CCL5, CCPG1, CD163L1, CD274, CD47, CD5L, CD63, CD81, CD9, CEACAM5, CLDN4, CLTC, CLTCL1, CLU, COLEC10, CXCL1, DCT, DDX21, DNAH7, EGF, EXOC4, FASLG, FCGBP, FCN1, FCN2, FCN3, FGA, FGB
2. FGG, FLOT1, FN1, GRIN1, HBA2, HBB, HBD, HCN3, HGS, HLA-DRA, HLA-DRB5, HLA-E, HP, HPR, HRNR, HSP90AA1, HSPA1A, IL6, ITGA2B, ITGAV, ITGB1, JCHAIN, LAMC1, LAMP2, LGALS3BP, LPA, LRP1, LRP1B, MASP1, MASP2, MBL2, MMP2, MMRN1, MSH6, MYH9, NIN, NIPBL, NT5E, PDCD6IP, PIGR, PON1, POTEKP, POTEM, PPARG, PRDX2, PRG4, PROS1, RAB5B, RARS1, RELN
3. S100A10, SDCBP, SERPINA1, SERPING1, SYNE1, TFRC, TGFBI, THBS1, TSG101, TTN, TTR, TYRP1, VTN, VWF

Category: Plasma